KANK1: pathway-derived functional interactions
Reactome functional interaction network. Organism: Homo sapiens.

KANK1 is functionally linked, without direction, to [same reaction] ESR1.